A biochemical reaction

Equation
Kanamycin X + Oxygen <=> 6'-Oxokanamycin X + Hydrogen peroxide

Compounds
  Oxygen (C00007, O2)
  Hydrogen peroxide (C00027, H2O2)
  Kanamycin X (C20614, C18H35N3O12)
  6'-Oxokanamycin X (C21251, C18H33N3O12)

Substrate-product pairs
  Kanamycin X / 6'-Oxokanamycin X (RC00450)

Pathways
  Neomycin, kanamycin and gentamicin biosynthesis (map00524)
  Biosynthesis of secondary metabolites (map01110)

Name of this reaction: kanamycin-X:oxygen 6'-oxidoreductase
KEGG reaction R11267

Enzymes
  (EC 1.1.3.-)

Orthologs
  paromamine 6'-oxidase / 2'-deamino-2'-hydroxyparomamine 6'-oxidase (kanI, K20566)

References
  Park JW et al. Discovery of parallel pathways of kanamycin biosynthesis allows antibiotic manipulation. Nat Chem Biol 7:843-52 (2011) PMID:21983602
